# UDP-N-acetyl-D-glucosamine:poly(ribitol-phosphate) alpha-N-acetylglucosaminyltransferase
KEGG reaction R06182

Equation:
G10558 + UDP-N-acetyl-D-glucosamine <=> G10560 + UDP

Enzymes:
poly(ribitol-phosphate) alpha-N-acetylglucosaminyltransferase (EC 2.4.1.70)

Orthologs:
poly(ribitol-phosphate) alpha-N-acetylglucosaminyltransferase (tarM, K22710)

Comment:
Same as: R02717

Cross-references:
RHEA: 21015
